ycgR
Escherichia coli K-12 MG1655, RegulonDB 14.5

Location: 1243793-1244527, reverse strand
Promoter sequences: the transcription start is the capital letter

Genes in order:
1. ycgR (b1194): flagellar brake protein YcgR

Transcription units:
- ycgR, from promoter ycgRp (sigma28), start -29 from ycgR, sequence catgtaaaaaatattcacgcatttgtattaagttttgttaactgtgaccgataaaccaaaGacagtttgtcagtcaggagt; activated by FlhDC. Unrated evidence.
